Pathway: IMP biosynthesis via de novo pathway
Organism: Pyrobaculum islandicum (strain DSM 4184 / JCM 9189 / GEO3)

Class: Purine metabolism

Sub-pathway: 5-amino-1-(5-phospho-D-ribosyl)imidazole from N(2)-formyl-N(1)-(5-phospho-D-ribosyl)glycinamide
Step 1 of 2: Phosphoribosylformylglycinamidine synthase subunit PurL, gene purL (Pisl_0101), UniProt A1RQQ2, EC 6.3.5.3
  N(2)-formyl-N(1)-(5-phospho-beta-D-ribosyl)glycinamide + L-glutamine + ATP + H2O = 2-formamido-N(1)-(5-O-phospho-beta-D-ribosyl)acetamidine + L-glutamate + ADP + phosphate + H(+) [RHEA:17129]
  Location: Cytoplasm
  Evidence for the pathway: by sequence model

Sub-pathway: 5-formamido-1-(5-phospho-D-ribosyl)imidazole-4-carboxamide from 5-amino-1-(5-phospho-D-ribosyl)imidazole-4-carboxamide (formate route)
Step 1 of 1: 5-formaminoimidazole-4-carboxamide-1-(beta)-D-ribofuranosyl 5'-monophosphate synthetase, gene purP (Pisl_0094), UniProt A1RQP5, EC 6.3.4.23
  5-amino-1-(5-phospho-beta-D-ribosyl)imidazole-4-carboxamide + formate + ATP = 5-formamido-1-(5-phospho-D-ribosyl)imidazole-4-carboxamide + ADP + phosphate [RHEA:24836]
  Cofactors: Mg(2+), Mn(2+)
  Evidence for the pathway: by sequence model
